Organism: Bacillus subtilis 168
Source: SubtiWiki

Genes in order:
1. mreBH (BSU_14470): cell shape-determining protein
2. ykpC (BSU_14460): unknown

Sigma factor: sigI
Activated by: walR

Operon: mreBH to ykpC operon
